tetrahydrofolate biosynthesis I

Organism: Escherichia coli K-12 MG1655
Source: EcoCyc 27.1

Reaction steps:
1. 4-aminobenzoate + (7,8-dihydropterin-6-yl)methyl diphosphate => 7,8-dihydropteroate + diphosphate (EC 2.5.1.15; H2PTEROATESYNTH-RXN)
   enzyme: dihydropteroate synthase, encoded by folP (b3177); cofactors: Mg2+; inhibited by a sulfonamide (competitive), a diaryl sulfone derivative (competitive), p-aminobenzoyl glutamate (competitive), a 5-nitroisocytosine derivative (competitive), 7,8-dihydropteroate (competitive); Km 4-aminobenzoate 0.57 µM, 4-aminobenzoate 2.5 µM, 4-aminobenzoate 0.5 µM, (7,8-dihydropterin-6-yl)methyl diphosphate 1.9 µM; evidence: experimental, PMID 1657875. Note: The enzyme was shown to utilize p-aminobenzoylglutamate as substrate to produce dihydrofolate, but this substrate was ten times less efficient than 4-aminobenzoate as substrate and 4-aminobenzoate was concluded to be the physiological substrate [PMID 4919883].
2. L-glutamate + 7,8-dihydropteroate + ATP => H+ + 7,8-dihydrofolate monoglutamate + phosphate + ADP (EC 6.3.2.12; DIHYDROFOLATESYNTH-RXN)
   enzyme: dihydrofolate synthetase, encoded by folC (b2315); inhibited by dihydroisopteroate (competitive), dihydrohomopteroate (competitive), 7,8-dihydrofolate monoglutamate (competitive), dihydro-10-thiopteroate (competitive); Km ATP 6.9 µM, 7,8-dihydropteroate 0.6 µM, L-glutamate 3900 µM; evidence: experimental, PMID 2985605
3. a 7,8-dihydrofolate + NADPH + H+ => a tetrahydrofolate-glutamate + NADP+ (EC 1.5.1.3; DIHYDROFOLATEREDUCT-RXN)
   enzyme: dihydrofolate reductase, encoded by folA (b0048); inhibited by putrescine, 2,4-diamino-6-methyl-5,3'-(3-trifluoromethylphenoxy)prop-1'-yloxypyrimidine (competitive), 2,4-diamino-6-ethyl-5,3'-(2-trifluoromethylphenoxy)prop-1'-yloxypyrimidine (competitive), Na+, 2,4-diamino-6-ethyl-5,3'-(2-cyclohexylphenoxy)prop-1'-yloxypyrimidine (competitive), Rb+, Ba2+, Ca2+, trimethoprim (competitive), Mg2+, spermine, ethylenediamine, methotrexate (competitive), 1,4-bis-{[N-(1-imino-1-guanidino-methyl)]sulfanylmethyl}-3,6-dimethyl-benzene (competitive), 2,4-diamino-6-ethyl-5,3'-(2-trifluoromethyl-4-sulphonamidophenoxy)prop-1'-yloxypyrimidine, 1-(p-butylphenyl)-2,2-dimethyl-4,6-diamino-1,2-dihydro-s-triazine, 2,4-diamino-6-methyl-5,3'-(2-trifluoromethylphenoxy)prop-1'-yloxypyrimidine (competitive), 2,4-diamino-6-methyl-5,3'-(3-nitrophenoxy)prop-1'-yloxypyrimidine (competitive), K+, cadaverine, pyrimethamine (competitive), Cs+, spermidine, 5-[[4-methoxy-3-(phenylmethoxy)phenyl]methyl]-2,4-pyrimidinediamine, calcium chloride, barium chloride; Km a 7,8-dihydrofolate 1.6 µM, a 7,8-dihydrofolate 1.3 µM, a 7,8-dihydrofolate 0.7 µM, a 7,8-dihydrofolate 0.97 µM, a 7,8-dihydrofolate 1.2 µM, NADPH 1.9 µM, NADPH 2.52 µM, NADPH 4.6 µM, NADPH 4.8 µM, a 7,8-dihydrofolate 1 µM, NADPH 6.8 µM, a 7,8-dihydrofolate 3.2 µM; kcat a 7,8-dihydrofolate 24.8 /s, a 7,8-dihydrofolate 5.3 /s, a 7,8-dihydrofolate 5.4 /s, a 7,8-dihydrofolate 12.6 /s, a 7,8-dihydrofolate 13.7 /s, a 7,8-dihydrofolate 24.6 /s, NADPH 19.2 /s, a 7,8-dihydrofolate 18.4 /s; evidence: experimental, PMID 46. Note: The enzyme utilized NADH and folate as alternative substrates, but the apparent Kms were 268 μM and 16 μM, respectively [PMID 46].  Kinetic parameters for the E. coli B enzyme have been reported [PMID 4401227].  Inhibitory 1-phenyl-6,6-dimethyl-1,3,5-triazine-2,4-diamine derivatives have been studied in detail [PMID 26414808].
   enzyme: dihydrofolate reductase, encoded by folM (b1606); inhibited by methotrexate (competitive); Km a 7,8-dihydrofolate 4.3 µM, NADPH 1.9 µM, a 7,8-dihydrofolate 9.5 µM; kcat a 7,8-dihydrofolate 0.24 /s; evidence: experimental, PMID 14617668, 24517487. Note: The enzyme can not reduce folate or biopterin [PMID 14617668].  The addition of an osmolyte decreases the kcat/Km for dihydrofolate [PMID 24517487].

Genes (4): folP, folC, folA, folM

Identifier: PWY-6614
Synonyms: folic acid biosynthesis I; folate biosynthesis I; THF biosynthesis I
Pathway class: Folate Biosynthesis
Part of: superpathway of tetrahydrofolate biosynthesis
Linked pathways: 4-aminobenzoate -> 4-aminobenzoate biosynthesis I; (7,8-dihydropterin-6-yl)methyl diphosphate -> 6-hydroxymethyl-dihydropterin diphosphate biosynthesis I; chorismate -> chorismate biosynthesis I; tetrahydropteroyl mono-L-glutamate -> folate polyglutamylation
Evidence: experimental

Summary:
General Background 

Tetrahydrofolate (vitamin B9, tetrahydropteroylmonoglutamate) and its derivatives are commonly termed folates. Folates are tripartite molecules made up of a pterin, 4-aminobenzoate, and L-glutamate moieties. The pterin is synthesized from GTP and 4-aminobenzoate is synthesized from chorismate as shown in the pathway links to 6-hydroxymethyl-dihydropterin diphosphate biosynthesis I and 4-aminobenzoate biosynthesis I, respectively.

The product of this pathway, tetrahydrofolate, is merely the parent structure of this large family of coenzymes. Members of the family differ in the oxidation state of the pteridine ring, the character of the one-carbon substituent at the N5 and N10 positions, and the number of glutamate residues. The glutamate residues are conjugated one to another via a series of γ-glutamyl links to form an oligo-γ-glutamyl tail, as shown in the pathway link to folate polyglutamylation.

Folates are essential cofactors that facilitate the transfer of one-carbon units from donor molecules into important biosynthetic pathways. In E. coli folates lead to the biosynthesis of methionine, purines, thymidylate and pantothenate (see pathways L-methionine biosynthesis I, inosine-5'-phosphate biosynthesis I, superpathway of pyrimidine deoxyribonucleotides de novo biosynthesis (E. coli), and phosphopantothenate biosynthesis I). They also mediate the interconversion of serine and glycine (see pathway glycine biosynthesis I) and participate in the biosynthesis of N-formyl-L-methionyl-tRNAfmet. Folates are biosynthesized de novo by bacteria, fungi and plants. Vertebrates are dependent on nutritional sources of folate, making it a vitamin. In addition to the de novo pathway, many organisms also possess salvage pathways that are used to re-synthesize tetrahydrofolate from pre-existing derivatives of folates in the cell (see pathway tetrahydrofolate salvage from 5,10-methenyltetrahydrofolate).

About This Pathway

Dihydropteroate synthase encoded by folP catalyzes the condensation of 4-aminobenzoate (p-aminobenzoate) with 6-hydroxymethyl-dihydropterin diphosphate to produce 7,8-dihydropteroate (dihydropteroate) [PMID 4304228]. Sulfonamide derivatives (sulfa drugs) are structural analogs of 4-aminobenzoate that compete with this substrate for the enzyme. Several mechanisms of sulfonamide resistance can develop, including mutations in folP [PMID 9449266, 8304179]. 

Dihydrofolate synthetase encoded by folC then catalyzes the synthesis of dihydrofolate from dihydropteroate, L-glutamate and ATP [PMID 14114858]. In E. coli FolC is a bifunctional enzyme that also catalyzes subsequent additions of L-glutamate to tetrahydrofolate (folylpoly-γ-glutamate synthetase activity) [PMID 2985605] (see pathway folate polyglutamylation). The folC gene has been shown to be essential in E. coli [PMID 1548226].

Dihydrofolate reductase encoded by folA is the major enzyme responsible for reducing 7,8-dihydrofolate monoglutamate (dihydrofolate) to physiologically active tetrahydrofolate. Its substrate dihydrofolate is also a product of thymidylate synthase encoded by thyA during de novo pyrimidine biosynthesis (a 5,10-methylene-tetrahydrofolate + dUMP => dTMP + a 7,8-dihydrofolate). Because thymidylate synthase utilizes both the tetrahydrofolate derivative 5,10-methylenetetrahydrofolate and dUMP as substrates, dihydrofolate reductase must quickly reduce dihydrofolate to tetrahydrofolate when thymidylate is being synthesized in order to maintain cellular stores of tetrahydrofolate derivatives.

Strains containing a deletion of folA have been isolated from thyA strains, suggesting the existence of another enzyme with dihydrofolate reductase activity. FolM is considered to be a candidate for this [PMID 14617668], although its physiological role is incompletely understood. Another candidate was suggested to be NAD(P)H-dependent nitroreductase NfsB encoded by nfsB which was reported to have dihydrofolate reductase activity [PMID 1418677], although more studies are needed to support this.

Review: Green, J.M. and R.G. Matthews (2007) "Folate Biosynthesis, Reduction, and Polyglutamylation and the Interconversion of Folate Derivatives" EcoSal 3.6.3.6
